CLEC4E
Organism: Homo sapiens
Identifier: Q9ULY5
Protein name: C-type lectin domain family 4 member E

Regulation collected from pathway and interaction resources:
- Binding partners, no direction known: FCER1G [HuRI, KEGG]; NKG7 [HuRI, IntAct; PMID 32296183]

Intercellular roles and location: extracellular, intracellular, plasma membrane, receptor, transmembrane, transmembrane predicted